Participants:
- L-cysteinyl-[NO transferase protein]: GENERIC:17198; reactive part L-cysteine residue (CHEBI:29950)
- N(omega)-hydroxy-L-arginine [N5-[(hydroxyamino)(imino)methyl]-L-ornithinium(1+)]: CHEBI:60107; formula C6H15N4O3, charge 1; SMILES [NH2+]=C(NO)NCCC[C@H]([NH3+])C(=O)[O-]
- O2 [dioxygen]: CHEBI:15379; formula O2, charge 0; SMILES O=O
- S-nitroso-L-cysteinyl-[NO transferase protein]: GENERIC:17199; reactive part S-nitroso-L-cysteine residue (CHEBI:149494)
- L-citrulline [L-citrulline zwitterion]: CHEBI:57743; formula C6H13N3O3, charge 0; SMILES NC(=O)NCCC[C@H]([NH3+])C(=O)[O-]
- H2O [water]: CHEBI:15377; formula H2O, charge 0; SMILES O
- H(+) [hydron]: CHEBI:15378; formula H, charge 1; SMILES [H+]
Reaction SMILES (left to right): *N[C@@H](CS)C(*)=O.[NH2+]=C(NO)NCCC[C@H]([NH3+])C(=O)[O-].O=O>>*N[C@@H](CSN=O)C(*)=O.NC(=O)NCCC[C@H]([NH3+])C(=O)[O-].[H]O[H].[H+]
Status: approved, chemically balanced.

Literature: PMID:7539994, PMID:25417112, PMID:19230661

These participants make up RHEA:67140: L-cysteinyl-[NO transferase protein] + N(omega)-hydroxy-L-arginine + O2 = S-nitroso-L-cysteinyl-[NO transferase protein] + L-citrulline + H2O + H(+)
Comment: RHEA:67140 part of RHEA:67148
